Pathway figure: MiRNA discovery
Paper: Extracellular microRNA signature in chronic kidney disease. Jagdeesan Muralidharan, et al. Am J Physiol Renal Physiol. 2017 Jun 1;312(6):F982-F991. PMC5495885, Fig. 3
Possible Homo sapiens genes, matched automatically to the figure's text: SERPINE1, MAPK12, PITX2, SMAD2, PIAS4, SOS1, SOS2, SMAD3, TFE3, ACTA1, ACTA2, NR2C2, HRAS, SMURF1, NODAL, ACTB, MAPK14, MAPK11, MAPK13, ZNF423, GSC, HDAC5, ACTC1, GRB2, SMAD6, SMAD7, NKX2-5, TACR2, SMN1, SMAD1, FOSL2, JUN, SMAD4, SMAD5, KRAS, NRAS, RUNX2, SKI, IRF7, MAPK1, MAPK3, MAPK8, TGFB1, TGFB2, TGFB3, SMAD9, HDAC4, EPHA3, CDC42, RAF1, FOXH1, SIRT7, JUNB, JUND, FOSL1, ACTG1, ACTG2, INHBA, INHBB, AMN, FOS, FOSB, HDAC1, HDAC2, BMP2, MAPK9, MAPK10, RNF111, BCL2, GDF7, GDF1, GDF2, BMP10, BMP8A, GDF6, BMP1, MAP2K2, SIRT6, HDAC7, IL10, TLX2, AMH, MAP2K4, SIRT1, HDAC8, PMEPA1, VDR, BMP4, SIRT2, HDAC11, BMP3, HDAC6, HDAC3, SIRT5, HDAC10, SIRT3, BMP15, BMP5, SIRT4, MAP2K1, GDF5, HDAC9, BMP6, GDF3, BMP7, OPN1LW, BMP8B

Caption: Pathway analysis of miRNA discovery. The TGFβ canonical pathway was among the top ranked as determined by Ingenuity Pathways Analysis (IPA) software (Ingenuity, Redwood City, CA). Green indicates predicted downregulation of target transcripts by differentially expressed miRNAs; red indicates predicted upregulation. A, urine; B, plasma. Among the altered miRNAs, expression levels of miR-1825, miR-1281, let-7a, and miR-130a are experimentally-validated.
